MNXR166733: methionine transaminase

Reaction: 4-methylsulfanyl-2-oxobutanoate + an L-alpha-amino acid = a 2-oxocarboxylate + L-methionine
Not balanced or not checked.
EC numbers: 2.6.1.88 (methionine transaminase)

The same reaction in each source database:
- Rhea 31763: a 2-oxocarboxylate + L-methionine = 4-methylsulfanyl-2-oxobutanoate + an L-alpha-amino acid
